MNXR198542: Aromatic amino acid aminotransferase tyrosine

Reaction: 3-methyl-2-oxopentanoate (MNXM1363844) + L-tyrosine (MNXM76) = 3-(4-hydroxyphenyl)pyruvate (MNXM153) + L-isoleucine (MNXM728337)
Mass and charge balanced.

The same reaction in each source database:
- BiGG aratyr2 (Aromatic amino acid aminotransferase tyrosine): 3-(4-Hydroxyphenyl)pyruvate + L-Isoleucine = (S)-3-Methyl-2-oxopentanoate + L-Tyrosine
